Regulon: ZCF29 regulon
Organism: Candida albicans SC5314
Source: YEASTRACT+ (part 1 of 2)
Targets: 3263 genes: 11 with DNA binding evidence, 3260 with expression evidence, 8 with both
Sign: positive means that the factor raises the gene's expression
Systematic name: C7_03220C_A
Product: Zcf29p

Chip-on-chip (direct evidence; PMID 27736764). Strain SC5314. Condition: YPD 30.C. Genes bound (8):
C1_09210C_A, C2_00770W_A, C2_08100W_A, C4_03370C_A, CDR11, CR_09100C_A, IFD6, MNN45

ChIP-seq (direct evidence; PMID 27932543). Strain SC5314. Condition: YPD. Genes bound (3):
CR_05580C_A, PEP12, SPO75

Microarray analysis - WT vs TF Deletion (indirect evidence; PMID 27736764). Strain DAY185. Condition: Fresh colonies were each inoculated into 50 ml YEPD medium and incubated at 30°C overnight at 220 rpm on a shaker. The overnight cultures were diluted to an OD600 of 0.1 in YEPD medium, grown to an OD600 of 0.8. Genes negatively regulated (10):
C1_09210C_A, C2_00770W_A, C4_03290W_A, C4_03370C_A, C7_03800W_A, CDR11, CR_09100C_A, IFD6, MNN45, SNQ2

Microarray analysis - wt vs TF mutant (indirect evidence; PMID 27736764). Strain SC5314. Condition: YPD 30.C. Genes positively regulated (1):
C2_08100W_A

RNA-seq - wt vs TF mutant (indirect evidence; PMID 27932543). Strain SC5314. Condition: YPD. Genes negatively regulated (1):
ZCF24

RT-PCR - wt vs TF mutant (indirect evidence; PMID 32179530). Strain ATCC 90028. Condition: Control, YPD, 30.C. Genes positively regulated (3):
CDR11, MDR1, SNQ2

RNA-seq analysis - WT vs TF Deletion (indirect evidence; PMID 27932543). Strain SN250. Condition: Overnight cultures were resuspended to OD600 = 0.1 in YPD, and allowed to grow for 4–6 hr to reach midexponential phase (OD600 = 0.6–0.8). Cells were cold methanol quenched right before the addition of 5 mM H2O2. The expression of the diferent strains were profiled upon exposure to 5 mM H2O2. Transcription factor gene deletion. Genes positively regulated (1029):
AAH1, AAT1, ABC1, ACO1, ACO2, ACP1, ACP12, ACS2, ADE1, ADE12, ADE13, ADE17, ADE2, ADE4, ADE5,7, ADE6, ADE8, ADK1, ADO1, VIP1, AIP2, ALA1, ALI1, ALO1, ALP1,
ALS5, AMO2, ANB1, APT1, ARC1, ARG2, ARO1, ARO2, ARO3, ARO4, ARO8, ARX1, ASC1, ASG1, ASN1, ATF1, ATO2, ATP1, ATP16, ATP19, ATP2, ATP20, ATP4, ATP8, BAT21,
BAT22, BFR1, BLP1, BMS1, BNA4, BUD21, BUD22, C1_00100C_A, C1_00160C_A, C1_00450C_A, C1_00460W_A, C1_00510W_A, C1_00700W_A, C1_01010W_A, GAC1, C1_01150C_A, C1_01250W_A, C1_01530C_A, C1_01580W_A, C1_01680C_A, C1_01910W_A, C1_02240W_A, C1_02330C_A, C1_02430C_A, C1_02490C_A,
C1_02650W_A, C1_03280W_A, C1_03370W_A, C1_03400W_A, C1_03790C_A, C1_03830C_A, C1_03940W_A, C1_04040C_A, C1_04370C_A, C1_04600C_A, C1_04970W_A, C1_05180C_A, C1_05190C_A, C1_05210C_A, C1_05230W_A, C1_05270C_A, C1_05360C_A, C1_05630C_A, C1_05720W_A, C1_05950C_A, QCR10, C1_06070W_A, C1_06470W_A, C1_06640C_A, KIN28,
C1_06760C_A, C1_06870C_A, C1_06890C_A, C1_07160C_A, C1_07630W_A, NUO4, C1_08080C_A, C1_08110W_A, C1_08240C_A, C1_08350C_A, C1_08470W_A, C1_08490W_A, C1_08520C_A, C1_08610C_A, C1_08630W_A, C1_08920W_A, C1_08930C_A, C1_09020W_A, C1_09040C_A, C1_09210C_A, C1_09330W_A, C1_09710C_A, C1_09810W_A, C1_10200C_A, C1_10360C_A,
C1_10470W_A, C1_10620W_A, C1_10820C_A, C1_10840C_A, C1_10880W_A, C1_11080W_A, C1_11160C_A, C1_11320C_A, C1_11860W_A, C1_11880W_A, C1_12280C_A, C1_12350W_A, C1_12570C_A, C1_12610W_A, C1_12680W_A, C1_12760W_A, C1_12820C_A, C1_12910W_A, C1_13010W_A, C1_13030C_A, C1_13060C_A, C1_13130C_A, C1_13820C_A, C1_14080W_A, C1_14090W_A,
C1_14160W_A, C1_14320C_A, C1_14330W_A, C1_14430C_A, HMA1, C2_00310W_A, C2_00400C_A, C2_00410C_A, C2_00600C_A, C2_01030W_A, C2_01070W_A, C2_01690W_A, C2_01740C_A, C2_01750C_A, C2_02270C_A, C2_02310W_A, C2_02540W_A, C2_02580W_A, C2_02820C_A, C2_02930C_A, C2_03410W_A, C2_03450W_A, C2_03560C_A, C2_03830W_A, C2_03950W_A,
C2_04120C_A, C2_04170C_A, RIM111, TIF33, C2_04400W_A, C2_04570W_A, C2_04790C_A, C2_04820W_A, C2_04960C_A, C2_05080C_A, C2_05160C_A, C2_05270W_A, C2_05300C_A, C2_05380W_A, C2_05410W_A, C2_05640W_A, C2_05710C_A, C2_05760C_A, C2_05840W_A, C2_06570C_A, C2_07030C_A, HSH49, C2_07080C_A, C2_07190C_A, C2_07270W_A,
C2_07290W_A, C2_07540W_A, C2_07550W_A, C2_07680W_A, C2_07800W_A, C2_08180C_A, C2_08650W_A, C2_08840W_A, C2_08900W_A, C2_09310C_A, C2_09500W_A, C2_09510C_A, C2_09660W_A, C2_09830C_A, C2_10740C_A, C2_10810W_A, C2_10820C_A, C3_00340W_A, C3_00360W_A, C3_00450C_A, C3_01090W_A, C3_01520C_A, C3_01560W_A, C3_01610W_A, C3_01850W_A,
C3_02020W_A, C3_02040C_A, PSP2, C3_02180C_A, C3_02190C_A, C3_02350W_A, C3_03070W_A, C3_03930W_A, QCR6, C3_04150W_A, C3_04370C_A, SNU13, C3_04810C_A, C3_05140C_A, C3_05160C_A, C3_06050C_A, C3_06140W_A, C3_06370C_A, C3_06700C_A, C3_06760W_A, C3_06830C_A, C3_07280C_A, C3_07290W_A, C3_07390C_A, C3_07400W_A,
C3_07420W_A, C3_07550C_A, C3_07690C_A, C3_07700W_A, C3_07800C_A, C3_07940W_A, C4_00330C_A, C4_00660W_A, C4_00750C_A, C4_00880W_A, C4_01300W_A, C4_01710C_A, C4_01720C_A, C4_01760W_A, C4_01820C_A, C4_02850W_A, C4_02880C_A, C4_03230C_A, C4_03400W_A, C4_03410W_A, C4_03720C_A, C4_03730C_A, C4_03830W_A, C4_03960W_A, C4_04130W_A,
C4_04350W_A, C4_04390W_A, C4_04720W_A, C4_04810C_A, C4_04820C_A, C4_05010W_A, C4_05230C_A, C4_05330C_A, C4_05650W_A, C4_05850C_A, C4_06210C_A, C4_06850C_A, C4_07060W_A, C4_07140W_A, C5_00030W_A, C5_00130C_A, C5_00150C_A, C5_00160W_A, C5_00260W_A, C5_00280C_A, C5_00310C_A, C5_00320W_A, C5_00350C_A, C5_00390C_A, C5_00820W_A,
C5_01070C_A, C5_01090C_A, C5_01110W_A, PPR4, C5_01190W_A, C5_01290C_A, C5_01540W_A, C5_01550C_A, C5_01610W_A, C5_01870W_A, C5_01960C_A, C5_02010C_A, C5_02040W_A, C5_02070C_A, C5_02190C_A, C5_02590C_A, C5_02660C_A, C5_03290C_A, C5_03410C_A, C5_03480C_A, C5_03530C_A, C5_03550W_A, C5_03700C_A, C5_03850W_A, C5_04290C_A,
C5_04530W_A, C5_04720C_A, C5_04900C_A, C5_04910W_A, COR1, C5_05250C_A, C5_05340W_A, NUO3, C6_00220C_A, C6_00550W_A, C6_00920W_A, AEP1, C6_01040C_A, C6_01360W_A, PMP1, C6_01780C_A, C6_01890C_A, C6_01980C_A, C6_02230W_A, C6_02350C_A, C6_02370C_A, C6_02380W_A, C6_02390W_A, C6_02460C_A, C6_02690C_A,
C6_02740W_A, C6_02880W_A, C6_02900C_A, C6_02980C_A, C6_03070C_A, EMF1, C6_03370W_A, C6_03380W_A, C6_03390W_A, C6_03440W_A, C6_03550C_A, C6_03730C_A, C6_04180W_A, C6_04250W_A, C6_04450W_A, C6_04530C_A, C6_04560W_A, C7_00160C_A, C7_00240W_A, C7_00310C_A, C7_00490C_A, C7_00500W_A, C7_00770W_A, C7_01000C_A, C7_01020C_A,
C7_01030C_A, C7_01160C_A, C7_01430C_A, C7_01440W_A, C7_01600W_A, C7_01610W_A, C7_01660C_A, C7_02100W_A, C7_02120C_A, C7_02340C_A, C7_02600C_A, C7_03000C_A, C7_03200C_A, C7_03270W_A, C7_03400C_A, C7_03660C_A, C7_03850W_A, C7_04140C_A, C7_04200C_A, C7_04210C_A, CAM1, CAM1-1, CAN3, CBF1, CCT3,
CCT6, CCT7, CCT8, CDC60, CEF3, CFL2, CFL4, CFL5, CHO2, CHR1, CHT2, CIC1, CIT1, CMK1, CNT, COI1, COQ5, COX13, COX15, COX4, COX5, COX6, COX8, COX9, CPH2,
CPR6, CRD2, CRG1, CRP1, CR_00230W_A, CR_00350W_A, CR_00490W_A, CR_00570W_A, CR_01300W_A, CR_01370C_A, CR_01410C_A, CR_01440C_A, CR_01780W_A, CR_01950W_A, CR_02060W_A, CR_02430C_A, CR_02440W_A, CR_02570C_A, CR_02620C_A, CR_02890C_A, MRP21, CR_03110W_A, CR_03120W_A, CR_03190C_A, CR_03250C_A,
CR_03400W_A, CR_03430W_A, CR_03660C_A, CR_03760W_A, CR_03950W_A, CR_04110W_A, CR_04140W_A, CR_04160C_A, CR_04170W_A, CR_04240C_A, CR_04300W_A, CR_04500C_A, CR_04580W_A, CR_04600W_A, CR_04750W_A, CR_04920W_A, CR_05330W_A, CR_05550C_A, MDM36, CR_05910W_A, CR_06530W_A, CR_06790C_A, CR_07020W_A, CR_07030C_A, CR_07080W_A,
CR_07320C_A, CR_07760W_A, CR_07830C_A, CR_07840C_A, CR_08400C_A, CR_08440W_A, CR_08480C_A, CR_08500W_A, CR_08550W_A, CR_08940W_A, CR_09620C_A, CR_09740W_A, CR_09800C_A, CR_10140W_A, CR_10400W_A, CR_10410C_A, CR_10470C_A, CR_10750C_A, SMD1, CR_10830C_A, CSI2, CTP1, CUP9, CYC1, CYC3,
CYS3, CYS4, CYT1, DAP1, DBP2, DBP3, DBP7, DBP8, DED1, DED81, DEF1, DES1, DFI1, DIP2, DPS1-1, DQD1, DRG1, DRS1, DTD2, DUR1,2, EAF6, ECM1, ECM17, EFB1, EFT2,
EGD1, EGD2, EHT1, ELF1, ELP3, ENP1, ENP2, ERB1, ERF1, ERG1, ERG12, ERG251, FAD2, FAD3, FAS1, FCA1, FCY2, FCY21, FDH3, FESUR1, FET31, FET34, FMA1, FRE10, FRP6,
FRS1, FRS2, FTR1, FTR2, FUN12, FUR1, GAL1, GAL10, GAL7, GAP1, GAP4, GAP5, GAP6, GAR1, GBP2, GCD11, GCD2, GCD6, GCN1, GCN20, GCN3, GCN4, GCS1, GCV2, GDH3,
GIS2, GLE2, GLN1, GLN4, GLT1, GLY1, GNP1, GPD1, GPM2, GPX2, GRF10, GRS1, GRX3, GSP1, GUA1, GUS1, HAM1, HAP41, HAS1, HBR1, HBR3, HCA4, HCH1, HEM1, HEM3,
HEM4, HGH1, HGT10, HGT20, HGT6, HGT7, HGT8, HIP1, HIS1, HIS4, HIS5, HIS7, HMG1, HMS1, HMT1, HNM1, HOM2, HOM3, HOM6, HPT1, HSP60, HSP90, HTS1, IDH1, IDH2,
IDI1, IDP1, IDP2, IFE2, ILS1, ILV1, ILV2, ILV3, ILV5, ILV6, IMH3, IMP4, IPT1, IRO1, ISA1, ITS2, JIP5, KGD1, KGD2, KRE30, KRS1, KTI12, LAB5, LEU1, LEU2,
LEU3, LEU4, LEU42, LEU5, LHP1, LIG1, LTV1, LYS12, LYS2, LYS22, LYS4, MAE1, MAK16, MAK21, MAK5, MAM33, MAS1, MCI4, MDJ1, MDN1, MES1, MET1, MET10, MET13, MET14,
MET16, MET2, MET28, MET3, MET6, MEU1, MGE1, MIA40, MIG1, MIR1, MIS11, MIS12, MMD1, MNN14, MPP10, C5_01700W_A, MRP2, MRP20, MRP7, MRPL10, MRPL19, MRPL27, MRPL3, MRPL37, MRPL40,
MRPL6, MRPL8, MRPS9, MRT4, MSF1, MSI3, MSS116, MSS51, MTG2, MTR2, MUP1, MVD, MXR1, NAG3, NAM2, NAN1, NCS2, NDE1, NDH51, NEP1, NHP2, NIP1, NMA111, NMD3, NMD5,
NOC2, NOC4, NOG1, NOG2, NOP1, NOP10, NOP13, NOP14, NOP15, NOP4, NOP5, NOT3, NRG1, NSA1, NSA2, NUC2, NUO1, NUO2, NUP, OFD1, OPI3, OPT1, OPT7, OPT8, OYE23,
PAM16, PAM17, PAM18, PAN6, PCK1, PDC2, PDE2, PDR17, PDX3, PES1, PET127, PET9, PFK2, PGA26, PGA45, PHO87, PMA1, POP3, PRN1, PRO1, PRO2, PRP8, PRS1, PRS5, PRT1,
PTC5, PTC8, PTR22, PUF3, PUS7, PUT2, PWP1, PWP2, QCR2, QCR7, QCR8, QCR9, QDR1, RAT1, RCA1, RCL1, REI1, REX2, RHR2, RIA1, RIM11, RIO2, RIP1, RIX7, RKI1,
RLI1, RLP24, RMS1, RMT2, RNR22, ROB1, RPA12, RPA135, RPA190, RPA34, RPC10, RPC11, RPC19, RPC31, RPC40, RPF1, RPF2, RPG1A, RPL10, RPL10A, RPL11, RPL12, RPL13, RPL14, RPL15A,
RPL16A, RPL17B, RPL18, RPL19A, RPL2, RPL20B, RPL21A, RPL23A, RPL24A, RPL25, RPL27A, RPL28, RPL29, RPL3, RPL30, RPL32, RPL35, RPL37B, RPL38, RPL39, RPL40B, RPL42, RPL43A, RPL4B, RPL5,
RPL6, RPL7, RPL82, RPL8B, RPL9B, RPM2, RPO26, RPO41, RPP0, RPP1A, RPP1B, RPP2A, RPP2B, RPS1, RPS10, RPS12, RPS13, RPS14B, RPS15, RPS16A, RPS17B, RPS18, RPS19A, RPS20, RPS21,
RPS21B, RPS22A, RPS23A, RPS24, RPS25B, RPS26A, RPS27, RPS28B, RPS3, RPS30, RPS42, RPS4A, RPS5, RPS6A, RPS7A, RPS8A, RPS9B, RRN3, RRP42, RRP6, RRS1, SAM2, SAM4, SAS10, SCO1,
SDA1, SDH12, SDH2, SDS24, SEO1, SER1, SER2, SER33, SES1, SFP1, SGD1, SHA3, SHM1, SHM2, SIK1, SMM1, SNO1, SNZ1, SOD1, SOD4, SOF1, SPB1, SPE3, SPL1, SRP40,
SRR1, SSA2, SSB1, SSC1, SSN6, SSZ1, STI1, STP1, STP2, STP4, SUI2, SUI3, SUP35, SUR2, SUT1, SUV3, SYG1, TCP1, TEF1, TEF2, THR1, THR4, THS1, TIF, TIF11,
TIF3, TIF34, TIF35, TIF4631, TIF5, TIM10, TIM13, TIM17, TIM22, TIM23, TIM44, TIM50, TIM54, TIM9, TMA19, TNA1, TOM20, TOM22, TOM40, TOM6, TOM7, TOM70, TPO4, TRM2, TRM9,
TRP2, TRP3, TRP4, TRP5, TSR1, TSR2, TUF1, TYE7, TYS1, UBA4, UBI3, UCF1, UPC2, URA2, URA3, URA4, URA5, URA7, UTP13, UTP15, UTP18, UTP20, UTP21, UTP22, UTP4,
UTP5, UTP8, UTP9, VAS1, WRS1, YAH1, YBN5, YDJ1, YHB1, YMC1, YML6, YNK1, YOR1, YST1, YTH1, YTM1, YVH1, ZCF23, ZCF29, ZCF3, ZPR1, ZSF1, ZUO1, tG(GCC)3, tG(UCC)1,
tG(UCC)2, tH(GUG)1, tN(GUU)3, tQ(UUG)4

RNA-seq analysis - WT vs TF Deletion (indirect evidence; PMID 27932543). Strain SN250. Condition: Overnight cultures were resuspended to OD600 = 0.1 in YPD, and allowed to grow for 4–6 hr to reach midexponential phase (OD600 = 0.6–0.8). Cells were cold methanol quenched 5 min post the addition of 5 mM H2O2.The expression of the diferent strains were profiled upon exposure to 5 mM H2O2 after 5 min. Transcription factor gene deletion. Genes positively regulated (1215):
AAH1, AAT1, ACC1, ACO1, ACO2, ACP1, ACP12, ACS2, ADE1, ADE12, ADE13, ADE17, ADE2, ADE4, ADE5,7, ADE6, ADE8, ADK1, ADO1, VIP1, AGP2, AHA1, AIP2, ALA1, ALG6,
ALG9, ALI1, ALO1, ALS9, AMO2, ANB1, APA2, APE2, APT1, ARC1, ARF3, ARO1, ARO2, ARO3, ARO4, ARO8, ARX1, ASC1, ASG1, ASN1, ATC1, ATF1, ATO2, ATP1, ATP14,
ATP16, ATP17, ATP19, ATP2, ATP20, ATP3, ATP6, ATP9, BAT21, BAT22, BFR1, BIG1, BLP1, BMS1, BNA4, BUB3, C1_00160C_A, C1_00210C_A, C1_00420W_A, C1_00450C_A, C1_00460W_A, C1_00510W_A, C1_00700W_A, C1_00980W_A, ORC6,
C1_01010W_A, C1_01090C_A, GAC1, C1_01150C_A, C1_01190C_A, C1_01360C_A, C1_01530C_A, C1_01580W_A, C1_01680C_A, C1_01710W_A, C1_01750W_A, C1_01910W_A, C1_02020W_A, C1_02330C_A, C1_02490C_A, C1_02650W_A, C1_03280W_A, C1_03370W_A, C1_03400W_A, C1_03490W_A, C1_03620C_A, C1_03750W_A, C1_03790C_A, NUE2, C1_03940W_A,
C1_04370C_A, C1_04590W_A, C1_04600C_A, C1_04910C_A, C1_04960C_A, C1_04970W_A, C1_04990C_A, C1_05160C_A, C1_05180C_A, C1_05190C_A, C1_05210C_A, C1_05630C_A, C1_05720W_A, C1_05790W_A, C1_05930C_A, C1_05950C_A, QCR10, C1_06300W_A, C1_06470W_A, C1_06600W_A, C1_06640C_A, NAA20, C1_06830W_A, C1_06840C_A, C1_06870C_A,
C1_06890C_A, C1_07160C_A, C1_07320W_A, C1_07630W_A, C1_07840W_A, C1_07920W_A, C1_07940W_A, NUO4, C1_08080C_A, C1_08110W_A, C1_08240C_A, C1_08350C_A, C1_08470W_A, C1_08490W_A, C1_08520C_A, C1_08760W_A, C1_08800W_A, C1_08930C_A, C1_08960W_A, C1_08970W_A, C1_09020W_A, C1_09210C_A, C1_09350W_A, C1_09560C_A, C1_09610W_A,
C1_09650W_A, C1_09810W_A, C1_10130W_A, C1_10470W_A, C1_10500W_A, C1_10620W_A, C1_10690W_A, C1_10820C_A, C1_10840C_A, C1_11010C_A, C1_11320C_A, C1_11780W_A, C1_11850W_A, C1_11860W_A, C1_11880W_A, C1_12110C_A, POM1, C1_12540W_A, C1_12760W_A, C1_12980W_A, C1_12990W_A, C1_13000W_A, C1_13010W_A, C1_13030C_A, C1_13040C_A,
C1_13060C_A, C1_13130C_A, C1_13190W_A, C1_13330C_A, C1_13500C_A, APL1, C1_14080W_A, C1_14090W_A, C1_14160W_A, C1_14320C_A, C1_14520W_A, C1_14630C_A, HMA1, C2_00230W_A, C2_00400C_A, C2_00490W_A, C2_00690W_A, C2_00760C_A, C2_00770W_A, C2_01030W_A, C2_01070W_A, C2_01690W_A, C2_01740C_A, C2_02080W_A, C2_02310W_A,
C2_02540W_A, C2_02580W_A, MUD2, C2_02930C_A, C2_03260W_A, C2_03530W_A, C2_03560C_A, C2_03760C_A, C2_03830W_A, C2_03950W_A, C2_04070C_A, C2_04160W_A, C2_04170C_A, RIM111, TIF33, C2_04790C_A, C2_04960C_A, C2_05020W_A, C2_05160C_A, C2_05410W_A, C2_05420C_A, C2_05600W_A, C2_05640W_A, C2_05710C_A, C2_05760C_A,
C2_05820W_A, C2_05860C_A, C2_06400C_A, C2_06570C_A, SKY2, C2_06950C_A, C2_07030C_A, HSH49, C2_07190C_A, C2_07270W_A, C2_07290W_A, C2_07420W_A, C2_07540W_A, C2_07550W_A, C2_07680W_A, C2_07800W_A, C2_07920W_A, C2_08100W_A, C2_08380C_A, C2_08390W_A, C2_08650W_A, C2_08840W_A, C2_08850C_A, FPK1, C2_08900W_A,
C2_09550C_A, C2_09710C_A, COE1, C2_09830C_A, C2_10330C_A, C2_10800W_A, C3_00170C_A, C3_00410C_A, C3_00420W_A, C3_00450C_A, C3_00620C_A, C3_00950C_A, C3_01090W_A, C3_01520C_A, C3_01540W_A, C3_01610W_A, C3_01850W_A, C3_01940C_A, C3_02180C_A, C3_02190C_A, C3_02210C_A, C3_02290W_A, C3_02790W_A, C3_03340C_A, C3_03440C_A,
C3_03560W_A, C3_03920W_A, QCR6, C3_04150W_A, SNU13, C3_04590W_A, C3_04810C_A, C3_05090C_A, C3_05400C_A, C3_05450C_A, C3_05460W_A, C3_06050C_A, C3_06140W_A, C3_06270C_A, C3_06280W_A, C3_06370C_A, C3_06700C_A, C3_06760W_A, C3_07390C_A, C3_07420W_A, C3_07430W_A, C3_07490W_A, C3_07580W_A, C3_07700W_A, C3_07820W_A,
C3_07850W_A, C4_00230W_A, C4_00250W_A, C4_00260W_A, C4_00330C_A, C4_00580W_A, C4_00660W_A, C4_00750C_A, C4_00880W_A, C4_00950C_A, C4_01570C_A, C4_01580C_A, C4_01590C_A, C4_01600C_A, C4_01630C_A, C4_01640C_A, C4_01720C_A, C4_01760W_A, C4_01800W_A, C4_01960C_A, C4_01970W_A, GPI14, C4_02110W_A, C4_02330C_A, C4_02450W_A,
C4_02650C_A, C4_03200C_A, C4_03230C_A, C4_03400W_A, C4_03410W_A, C4_03600C_A, C4_03710C_A, C4_03720C_A, C4_03730C_A, C4_03960W_A, C4_04110W_A, C4_04160W_A, C4_04350W_A, C4_04390W_A, C4_04500C_A, C4_04600C_A, C4_04720W_A, C4_04820C_A, C4_04870C_A, C4_04970C_A, C4_04990C_A, C4_05010W_A, C4_05850C_A, C4_06180C_A, C4_06210C_A,
C4_06660W_A, C4_06670W_A, C4_06850C_A, C4_07060W_A, C5_00130C_A, C5_00150C_A, C5_00260W_A, C5_00280C_A, C5_00320W_A, C5_00390C_A, C5_00550C_A, C5_00820W_A, C5_01030W_A, C5_01050C_A, C5_01090C_A, C5_01110W_A, PPR4, C5_01160C_A, C5_01290C_A, C5_01490C_A, C5_01540W_A, C5_01550C_A, C5_01870W_A, C5_01900C_A, C5_01960C_A,
C5_02190C_A, C5_02330W_A, C5_02390C_A, C5_02640W_A, C5_02690W_A, C5_02800C_A, C5_02820C_A, C5_02920W_A, C5_03450W_A, C5_03480C_A, C5_03550W_A, C5_03700C_A, C5_03850W_A, C5_04290C_A, C5_04300C_A, C5_04530W_A, C5_04620C_A, SPT4, C5_04710W_A, C5_04720C_A, C5_05040W_A, C5_05200C_A, C5_05210W_A, COR1, C5_05250C_A,
C6_00090W_A, NUO3, C6_00220C_A, OCT1, C6_00380C_A, C6_00390W_A, C6_00770C_A, C6_00890W_A, C6_00900C_A, AIP5, C6_00920W_A, C6_01210W_A, C6_01420C_A, C6_01780C_A, C6_01980C_A, C6_02330W_A, C6_02380W_A, C6_02390W_A, C6_02400W_A, C6_02450W_A, C6_02460C_A, C6_02470W_A, C6_02550W_A, C6_02580W_A, C6_02740W_A,
C6_02790C_A, C6_02880W_A, C6_03070C_A, C6_03310W_A, C6_03320W_A, C6_03370W_A, C6_03390W_A, C6_03550C_A, C6_03730C_A, C6_04180W_A, C6_04250W_A, C6_04450W_A, C6_04480C_A, C6_04510C_A, C6_04560W_A, C7_00070C_A, C7_00160C_A, C7_00240W_A, C7_00270W_A, C7_00610C_A, C7_00910C_A, C7_01000C_A, C7_01020C_A, C7_01030C_A, C7_01160C_A,
C7_01260W_A, C7_01570C_A, COE2, C7_01600W_A, C7_01610W_A, C7_01650W_A, MCP1, C7_02480W_A, C7_02600C_A, C7_02610C_A, C7_02850W_A, C7_02920W_A, C7_03200C_A, C7_03240W_A, C7_03380W_A, C7_03640C_A, C7_03660C_A, C7_04210C_A, CAF16, CAM1, CAM1-1, CAR1, CAR2, CAT8, CBF1,
CCP1, CCT2, CCT3, CCT5, CCT6, CCT7, CCT8, CDC19, CDC60, CEF3, CFL2, CFL4, CHA1, CIRT4B, CKB1, CLN3, CMK1, CM_00230W, CM_00240W, CM_00340W, CNT, COB, COI1, COQ3, COQ4,
COQ5, COQ6, COX13, COX15, COX2, COX3A, COX4, COX5, COX6, COX7, COX8, COX9, CPH2, CPR6, CRD2, CRG1, CRP1, CR_00270C_A, CR_00350W_A, CR_00370W_A, CR_00490W_A, CR_00500C_A, CR_00570W_A, CR_00750C_A, CR_01100C_A,
CR_01300W_A, CR_01370C_A, CR_01440C_A, CR_01950W_A, CR_02060W_A, CR_02320W_A, CR_02430C_A, CR_02620C_A, CR_02770C_A, CR_02940C_A, MRP21, DOM34, CR_03110W_A, CR_03120W_A, CR_03190C_A, CR_03400W_A, CR_03410W_A, CR_03430W_A, CR_03660C_A, CR_03730C_A, CR_03860C_A, CR_03870W_A, CR_04120C_A, CR_04140W_A, CR_04170W_A,
CR_04240C_A, CR_04300W_A, CR_04500C_A, CR_04580W_A, CR_04600W_A, CR_04650W_A, CR_05150W_A, CR_05210W_A, CR_05330W_A, CR_05350W_A, CR_05370W_A, CR_05470C_A, CR_05480W_A, CR_05710C_A, CR_05970C_A, CR_06200C_A, CR_06210C_A, CR_06290C_A, HRD1, CR_06530W_A, CR_06570C_A, CR_06630W_A, CR_06770C_A, CR_07020W_A, CR_07080W_A,
CR_07190W_A, CR_08000C_A, CR_08140W_A, CR_08300C_A, CR_08480C_A, CR_08500W_A, CR_08550W_A, UBC9, CR_09240C_A, CR_09330C_A, CR_09350C_A, CR_09590W_A, CR_09620C_A, CR_10040W_A, CR_10060W_A, CR_10140W_A, CR_10280W_A, CR_10460W_A, CR_10750C_A, SMD1, CR_10830C_A, CSI2, CTA9, CTM1, CTP1,
CYB5, CYC1, CYS4, CYT1, DAK2, DAP1, DBP3, DBP5, DCR1, DED81, DES1, DIP5, DOG1, DPS1-1, DQD1, DRG1, DRS1, DTD2, DUG3, DUR1,2, EAF6, EAP1, ECM17, ECM21, EFB1,
EFT2, EGD1, EGD2, EHT1, EPL1, ERB1, ERD1, ERG1, ERG10, ERG11, ERG12, ERG13, ERG20, ERG251, ERG3, FAD2, FAS1, FAS2, FBA1, FCA1, FCY2, FCY21, FCY23, FDH3, FESUR1,
FET34, FGR23, FMA1, FRP6, FRS1, FRS2, FTR1, FUN12, FUR1, GAL1, GAL10, GAL7, GAP1, GAP2, GAP4, GAP5, GAP6, GAR1, GAT1, GBP2, GCD11, GCD2, GCD6, GCD7, GCN1,
GCN20, GCN4, GCR3, GCV1, GCV2, GCV3, GDE1, GDH2, GDH3, GDS1, GEF2, GIS2, GIT1, GIT4, GLN1, GLT1, GLY1, GNP1, GOR1, GPD1, GPI1, GPM2, GPX2, GPX3, GRS1,
GSP1, GSY1, GUA1, GUS1, HAM1, HAS1, HBR1, HCH1, HCR1, HEM1, HEM13, HEM14, HEM15, HEM2, HEM4, HGH1, HGT20, HGT6, HGT7, HGT8, HIP1, HIS1, HIS4, HIS5, HIS7,
HMG1, HMS1, HMT1, HNM1, HOM2, HOM3, HOM6, HPT1, HRK1, HSP60, HSP90, HTS1, HXK2, HYM1, IAH1, IDI1, IDP1, IDP2, IFE2, IFF3, IFF9, IFM1, ILS1, ILV1, ILV2,
ILV3, ILV5, ILV6, IMH3, IPP1, IRO1, ITS1, ITS2, KAP120, KGD1, KGD2, KIS2, KRE30, KRS1, LAB5, LEU1, LEU2, LEU3, LEU4, LEU42, LHP1, LIG1, LIG4, LYS12, LYS142,
LYS2, LYS21, LYS4, MAE1, MAF1, MAK21, MBF1, MCI4, MCM1, MDH1-3, MDJ1, MDJ2, MDN1, MEP1, MES1, MET10, MET13, MET14, MET2, MET6, MEU1, MGE1, MHP1, MIG1, MIR1,
MIS11, MIS12, MMD1, MNN14, MNN21, C5_01700W_A, MRP2, MRP20, MRP7, MRPL10, MRPL19, MRPL27, MRPL6, MRPL8, MRPS9, MRS2, MRT4, MSF1, MSI3, MSN5, MSS51, MST1, MSW1, MTR2, MTS1,
MVD, NAD1, NAD2, NAD4, NAD4L, NAD5, NAD6, NAG3, NAT5, NCE4, NDH51, NEP1, NHP2, NIP1, NOC2, NOG1, NOP1, NOP10, NOP13, NOP5, NPL3, NPR1, NSA1, NTF2, NTH1,
NUC2, NUO1, NUO2, NUP, OFD1, OFR1, OLE1, OLE2, OPI3, OPT1, OPT3, OPT7, ORF298, OSM1, OYE23, PAM17, PAN6, PCK1, PCL7, PDC11, PDX3, PES1, PET9, PEX19, PEX4,
PFK1, PFK2, PGA10, PGA26, PGA45, PGM2, PHO15, PHO87, PIKA, PLB1, PMA1, PMT4, PMT6, POS5, PPE1, PRB1, PRO1, PRO2, PRO3, PRS, PRS1, PRT1, PSP1, PTC4, PTC5,
PTC7, PTR22, PUS4, PUT1, PUT2, PWP1, PWP2, QCR2, QCR7, QCR8, QCR9, QDR1, QDR3, RAD16, RAV2, RCA1, RCE1, RDN18, RDN25, RDN5, RDN58, REG1, REX2, RGD3, RHD2,
RHR2, RIA1, RIM11, RIM13, RIP1, RKI1, RNA1, RNR22, ROB1, RPA135, RPA190, RPC10, RPC40, RPF2, RPG1A, RPL10, RPL10A, RPL11, RPL12, RPL13, RPL14, RPL15A, RPL16A, RPL17B, RPL18,
RPL19A, RPL2, RPL20B, RPL21A, RPL23A, RPL24A, RPL25, RPL27A, RPL28, RPL29, RPL3, RPL30, RPL32, RPL35, RPL37B, RPL38, RPL39, RPL40B, RPL42, RPL43A, RPL4B, RPL5, RPL6, RPL7, RPL82,
RPL8B, RPL9B, RPP0, RPP1A, RPP1B, RPP2A, RPP2B, RPR1, RPS1, RPS10, RPS12, RPS13, RPS14B, RPS15, RPS16A, RPS17B, RPS18, RPS19A, RPS20, RPS21, RPS21B, RPS22A, RPS23A, RPS24, RPS25B,
RPS26A, RPS27, RPS28B, RPS3, RPS30, RPS42, RPS4A, RPS5, RPS6A, RPS7A, RPS8A, RPS9B, RRNL, RRNS, RVB2, SAM2, SAM4, SAM50, SBA1, SCO1, SCR1, SCS7, SCT1, SDA1, SDH12,
SDH2, SDS24, SEH1, SER1, SER2, SER33, SES1, SFU1, SGS1, SHA3, SHM1, SHM2, SIK1, SIS1, SKI2, SLC1, SLD1, SLR1, SMF3, SMI1, SNO1, SNR52, SNR6, SNZ1, SOD1,
SOD4, SOD6, SPE3, SSA2, SSB1, SSC1, SSH1, SSN6, SSZ1, STF2, STI1, STP1, STR2, SUI2, SUI3, SUP35, SUR2, SUT1, SUV3, SYG1, TAR1, TCP1, TEF1, TEF2, TGL99,
THR1, THR4, THS1, TIF, TIF11, TIF3, TIF34, TIF35, TIF4631, TIF5, TIM10, TIM13, TIM17, TIM22, TIM44, TIM50, TIM54, TIM9, TMA19, TOM20, TOM22, TOM40, TOM6, TOM7, TOM70,
TPI1, TPS1, TPS2, TPS3, TRP1, TRP2, TRP3, TRP4, TRP5, TRS20, TSR1, TUF1, TYS1, UBA4, UBI3, UBP13, UCF1, ULP2, UPC2, URA1, URA2, URA3, URA4, URA5, URA6,
URA7, UTP20, UTP4, UTP9, VAS1, VPH2, VPS36, VTC4, WRS1, XKS1, YAH1, YBN5, YFH1, YHB1, YHB4, YHM2, YMC1, YME1, YML6, YNK1, YRB1, YST1, YTH1, YTM1, ZCF23,
ZCF29, ZCF3, ZPR1, ZSF1, ZUO1, tA(AGC)2, tA(AGC)4, tA(AGC)5, tA(UGC)2, tC(GCA)1, tE(UUC)2, tE(UUC)3, tE(UUC)4, tE(UUC)5, tE(UUC)6, tF(GAA)1, tF(GAA)3, tF(GAA)4, tF(GAA)5, tG(CCC)1, tG(GCC)3, tG(GCC)4, tG(UCC)1, tG(UCC)2, tG(UCC)3mt,
tH(GUG)1, tH(GUG)3, tI(AAU)3, tI(AAU)5, tI(UAU)1, tK(CUU)1, tK(CUU)2, tL(AAG)1, tL(AAG)2, tL(CAA)1, tL(CAA)2, tL(CAA)6, tN(GUU)2, tN(GUU)4, tP(AGG)1, tP(UGG)1, tP(UGG)2, tP(UGG)4, tP(UGG)5, tQ(CUG)1, tQ(UUG)4, tR(CCG)1, tR(CCU)1, tR(UCU)1, tR(UCU)2,
tR(UCU)3, tR(UCU)5, tS(AGA)1, tS(CAG)1, tS(GCU)1, tS(GCU)3mt, tS(UGA)4mt, tV(AAC)2, tV(AAC)4, tV(AAC)6, tV(CAC)1, tV(UAC)1, tW(CCA)1, tW(CCA)2, tY(GUA)2

RNA-seq analysis - WT vs TF Deletion (indirect evidence; PMID 27932543). Strain SN250. Condition: Overnight cultures were resuspended to OD600 = 0.1 in YPD, and allowed to grow for 4–6 hr to reach midexponential phase (OD600 = 0.6–0.8). Cells were cold methanol quenched 15 min post the addition of 5 mM H2O2. The expression of the diferent strains were profiled upon exposure to 5 mM H2O2, after 15 min. Transcription factor gene deletion. Genes positively regulated (969):
AAH1, AAT1, ABC1, ABP2, ACO2, ACS1, ACS2, ADAEC, ADE1, ADE12, ADE13, ADE17, ADE5,7, ADE8, ADK1, ADO1, AGC1, AGE3, AGP2, AIP2, ALA1, ALG5, ALG6, ALG7, ALI1,
ALO1, ALS9, ALT1, AMO1, AMO2, ANB1, APA2, APN2, APT1, ARC1, ARG2, ARO1, ARO2, ARO3, ARO4, ARO8, ARP4, ASC1, ASG1, ASK1, ASN1, ATC1, ATF1, ATO9, ATP19,
ATP20, AVT1, AYR2, BAT21, BAT22, BFR1, BIG1, BLP1, BMT4, BMT6, BNA4, BUB3, BUD16, BUL4, C1_00160C_A, C1_00210C_A, C1_00420W_A, C1_00510W_A, C1_00520W_A, C1_00530C_A, C1_00790W_A, C1_00810W_A, ORC6, C1_01190C_A, C1_01360C_A,
C1_01580W_A, C1_01750W_A, C1_01910W_A, C1_01940C_A, C1_02020W_A, C1_02330C_A, C1_02410C_A, C1_02650W_A, C1_02770W_A, C1_02970W_A, C1_03490W_A, C1_03620C_A, C1_03750W_A, C1_03790C_A, C1_03940W_A, C1_04580C_A, C1_04590W_A, C1_04600C_A, C1_04910C_A, C1_04970W_A, C1_04990C_A, C1_05270C_A, C1_05280W_A, C1_05540C_A, C1_05610W_A,
C1_05630C_A, C1_05720W_A, C1_05990C_A, QCR10, C1_06350W_A, C1_06440C_A, C1_06470W_A, C1_06480C_A, NAA20, C1_06840C_A, C1_06870C_A, C1_06890C_A, C1_07160C_A, C1_07340W_A, C1_07690C_A, C1_07840W_A, C1_07920W_A, NUO4, C1_08240C_A, C1_08350C_A, C1_08470W_A, C1_08490W_A, C1_08760W_A, C1_08930C_A, C1_09020W_A,
MNN47, C1_09210C_A, C1_09470C_A, C1_09610W_A, C1_09810W_A, C1_09820C_A, C1_10080W_A, C1_10440W_A, C1_10710C_A, C1_10820C_A, C1_11080W_A, C1_11320C_A, C1_11790W_A, C1_11850W_A, C1_11860W_A, C1_12280C_A, C1_12910W_A, C1_12990W_A, C1_13030C_A, C1_13040C_A, C1_13060C_A, C1_13130C_A, C1_13330C_A, APL1, C1_14160W_A,
C1_14190C_A, C1_14320C_A, C1_14330W_A, C1_14520W_A, C1_14630C_A, PRP18, C2_00400C_A, C2_00690W_A, C2_00760C_A, C2_01030W_A, C2_01250W_A, C2_01690W_A, C2_01740C_A, C2_01910W_A, C2_02080W_A, C2_02310W_A, C2_02420C_A, C2_02580W_A, C2_02930C_A, C2_03260W_A, C2_03530W_A, C2_03560C_A, C2_03760C_A, C2_03830W_A, C2_03950W_A,
C2_04170C_A, C2_04300C_A, CWR1, TIF33, C2_04400W_A, C2_05050C_A, C2_05300C_A, C2_05410W_A, C2_05710C_A, C2_05820W_A, C2_05860C_A, PPX1, C2_06400C_A, C2_06570C_A, SKY2, C2_06920C_A, C2_06950C_A, C2_07030C_A, HSH49, SNF12, C2_07190C_A, C2_07270W_A, C2_07290W_A, C2_07420W_A, C2_07540W_A,
C2_07550W_A, C2_07580W_A, C2_07860W_A, C2_07870C_A, C2_07910C_A, C2_08100W_A, C2_08160C_A, C2_08380C_A, C2_08390W_A, C2_08630C_A, C2_08650W_A, FPK1, C2_08900W_A, C2_09040W_A, C2_09710C_A, C2_10010C_A, MIG2, C3_00340W_A, C3_00610W_A, C3_01090W_A, C3_01520C_A, C3_01540W_A, C3_01570W_A, C3_01610W_A, SCM3,
C3_01780C_A, C3_01940C_A, C3_02180C_A, C3_02190C_A, C3_02210C_A, C3_02350W_A, C3_02410C_A, C3_02850C_A, C3_03340C_A, C3_03440C_A, C3_03560W_A, QCR6, C3_04150W_A, C3_04650W_A, C3_04810C_A, C3_05090C_A, C3_05290C_A, C3_05400C_A, C3_05450C_A, C3_05900W_A, C3_06140W_A, C3_06240C_A, C3_06270C_A, C3_06280W_A, C3_06700C_A,
C3_06920W_A, C3_07050W_A, C3_07390C_A, C3_07400W_A, C3_07420W_A, C3_07450C_A, C3_07490W_A, C3_07550C_A, C3_07580W_A, C3_07700W_A, C4_00230W_A, C4_00250W_A, C4_00580W_A, C4_00660W_A, C4_00700C_A, C4_00880W_A, C4_00910C_A, C4_00920C_A, C4_00950C_A, C4_01240C_A, C4_01300W_A, C4_01600C_A, C4_01650C_A, C4_01660W_A, C4_01730C_A,
C4_01760W_A, C4_01780C_A, C4_01800W_A, C4_01970W_A, GPI14, C4_02110W_A, SLX4, C4_02720C_A, C4_03000C_A, C4_03200C_A, C4_03410W_A, C4_03600C_A, C4_03750C_A, C4_03950C_A, C4_03960W_A, C4_04160W_A, C4_04330C_A, C4_04350W_A, C4_04390W_A, C4_04620C_A, C4_04720W_A, C4_04820C_A, C4_04970C_A, C4_05380C_A, C4_05970W_A,
C4_06660W_A, C4_06670W_A, C4_06940C_A, C4_06950W_A, C4_06960W_A, C5_00280C_A, C5_00820W_A, C5_01050C_A, C5_01090C_A, C5_01290C_A, C5_01540W_A, C5_01550C_A, RIB2, C5_01960C_A, BUD32, C5_02580W_A, C5_02690W_A, C5_02780W_A, C5_02800C_A, C5_02810W_A, C5_02920W_A, LSM7, C5_03410C_A, C5_03480C_A, C5_03510C_A,
C5_03550W_A, C5_03780C_A, C5_03850W_A, C5_03940C_A, C5_03970W_A, C5_04290C_A, C5_04300C_A, C5_04710W_A, C5_05000C_A, C5_05200C_A, COR1, C5_05270C_A, C5_05350W_A, NUO3, C6_00290W_A, C6_00400C_A, C6_00640C_A, C6_00680C_A, C6_00770C_A, C6_01130W_A, C6_01350W_A, C6_01420C_A, C6_01780C_A, C6_01950C_A, C6_01980C_A,
CMI1, C6_02470W_A, C6_02550W_A, C6_02560W_A, C6_02580W_A, C6_02740W_A, C6_02880W_A, C6_02980C_A, C6_02990W_A, C6_03070C_A, C6_03090W_A, C6_03290W_A, C6_03310W_A, C6_03320W_A, C6_03370W_A, C6_03390W_A, C6_03540W_A, C6_04250W_A, C6_04480C_A, C6_04510C_A, C7_00070C_A, C7_00200W_A, C7_00240W_A, C7_00270W_A, C7_00340C_A,
C7_00380W_A, CTR9, C7_00760C_A, C7_00910C_A, C7_01000C_A, C7_01030C_A, C7_01130C_A, C7_01170C_A, C7_01320W_A, C7_01390W_A, C7_01490W_A, C7_01570C_A, C7_01600W_A, C7_01610W_A, C7_01650W_A, C7_01720W_A, C7_02600C_A, C7_02610C_A, C7_02630W_A, C7_02660C_A, C7_02850W_A, C7_03050W_A, C7_03200C_A, C7_03580C_A, C7_03660C_A,
C7_03830C_A, C7_04090C_A, CAC2, CAF16, CAM1, CAM1-1, CAN3, CAR2, CAS5, CAT8, CBR1, CCT2, CCW14, CDC19, CDC20, CDC21, CDC45, CDC47, CDC60, CDC73, CEF3, CFL2, CHS6, CLB2, CLB4,
CNT, COQ4, COQ5, COQ6, COX13, COX15, COX4, COX5, COX6, COX7, COX8, COX9, CPR6, CRG1, CRH12, CRP1, CR_00060C_A, CR_00350W_A, CR_00750C_A, CR_00820C_A, CR_01440C_A, CR_01570W_A, CR_02060W_A, CR_02430C_A, CR_02440W_A,
